MNXR133974: reaction in the MetaNetX namespace

Reaction: succinyl-CoA + D-leucine = N-Succinyl-D-leucine + CoA
Not balanced or not checked.
Compounds:
- succinyl-CoA (MNXM1104774; chebi:57292), C25H35N7O19P3S, charge -5, SMILES CC(C)(COP(=O)([O-])OP(=O)([O-])OC[C@H]1O[C@@H](N2C=NC3=C2N=CN=C3N)[C@H](O)[C@@H]1OP(=O)([O-])[O-])[C@@H](O)C(=O)NCCC(=O)NCCSC(=O)CCC(=O)[O-]
- D-leucine (MNXM8497; chebi:143079), C6H13NO2, charge 0, SMILES CC(C)C[C@@H]([NH3+])C(=O)[O-]
- N-Succinyl-D-leucine (MNXM164968; sabiorkM:24603)
- CoA (MNXM727276; chebi:57287), C21H32N7O16P3S, charge -4, SMILES CC(C)(COP(=O)([O-])OP(=O)([O-])OC[C@H]1O[C@@H](N2C=NC3=C2N=CN=C3N)[C@H](O)[C@@H]1OP(=O)([O-])[O-])[C@@H](O)C(=O)NCCC(=O)NCCS
EC numbers: 2.3.1

The same reaction in each source database:
- SABIO-RK 9761: Succinyl-CoA + D-Leucine = Coenzyme A + N-Succinyl-D-leucine
